Causal activity model. Organism: Danio rerio.

1. activity of acvr2aa [PMID 36149406]
   is causally upstream of or within dorsal/ventral pattern formation [PMID 36149406]

Gene products: acvr2aa

Model: Dorsal patterning enabled by acvr2aa Drer